Organism: Homo sapiens

Regulation collected from pathway and interaction resources:
- Signalling regulators without a cited paper, each activates [this gene product]: CDK5, DYRK4, STK17A [Wang]
- Binding partners, no direction known: CDK5RAP1 [HPRD, SPIKE; PMID 15231747, 16189514]; DIS3 [HINT, IntAct; PMID 20531386, 20531389, 21255825, 33961781]; DIS3L [HINT, IntAct; PMID 20531386, 20531389, 23756462, 26496610, 33961781]; EXOSC2 [HINT, IntAct; PMID 16396833, 17545563, 20531389, 21255825, 26496610, 33961781]; EXOSC4 [HINT, HPRD, IntAct, Lit-BM-17, SPIKE; PMID 20531386, 20531389, 21255825, 26496610, 33961781, 15231747, 26186194, 16189514]; EXOSC5 [HINT, HPRD, IntAct, Lit-BM-17, SPIKE; PMID 12419256, 17174896, 20531389, 21255825, 26496610, 29906447, 30047866, 33961781, 11110791, 15231747, 26186194, 16189514]; EXOSC8 [HINT, IntAct, Lit-BM-17, SPIKE; PMID 20531389, 21255825, 33961781, 15231747, 26186194, 17145710]; EXOSC9 [HINT, HPRD; PMID 17174896, 20531389, 26496610, 29906447, 30047866, 33961781, 12788944]

Intercellular roles and location: intracellular

Target: EXOSC3
Identifier: Q9NQT5
Protein name: Exosome complex component RRP40